FADH2:NAD+ oxidoreductase
KEGG reaction R09748

[Equation]
FADH2 + NAD+ <=> FAD + NADH + H+

[Compounds]
NAD+ (C00003, C21H28N7O14P2)
NADH (C00004, C21H29N7O14P2)
FAD (C00016, C27H33N9O15P2)
H+ (C00080, H)
FADH2 (C01352, C27H35N9O15P2)

[Substrate-product pairs]
NAD+ / NADH (RC00001)
FAD / FADH2 (RC00126)

[Pathways]
Riboflavin metabolism (map00740)
Metabolic pathways (map01100)
Biosynthesis of cofactors (map01240)

[Enzymes]
flavin reductase (NADH) (EC 1.5.1.36)
FAD reductase (NADH) (EC 1.5.1.37)
FAD reductase [NAD(P)H] (EC 1.5.1.45)

[Orthologs]
flavin reductase (NADH) (hpaC, K00484)
flavin reductase (tftC, tcpX, K15245)
FAD reductase [NAD(P)H] (K16902)
flavin reductase (NADH) subunit 1 (nfr1, K22393)
flavin reductase (NADH) subunit 2 (nfr2, K22394)
flavin-dependent trigonelline monooxygenase, reductase component (tgnA, K23462)
4-hydroxyphenylacetate 3-hydroxylase, reductase component (C1-hpah, K23470)
resorcinol 4-hydroxylase (FADH2) reductase component (graD, K29134)

[Cross-references]
RHEA: 30150
